Compound: UDP-alpha-D-galactose
KEGG compound C00052
Also called: UDP-D-galactose; UDP-galactose; UDP-D-galactopyranose; UDP-alpha-D-galactopyranose

[Properties]
* Formula: C15H24N2O17P2
* Exact mass: 566.0550
* Mol weight: 566.30

[Reactions]
* UDP-glucose <=> UDP-alpha-D-galactose (R00291, EC 5.1.3.2)
* UDP-alpha-D-galactose + 2 NAD+ + H2O <=> UDP-D-galacturonate + 2 NADH + 2 H+ (R00501, EC 1.1.1.-)
* UTP + alpha-D-Galactose 1-phosphate <=> Diphosphate + UDP-alpha-D-galactose (R00502, EC 2.7.7.10, 2.7.7.64)
* UDP-alpha-D-galactose + D-Glucose <=> UDP + Lactose (R00503, EC 2.4.1.22)
* UDP-alpha-D-galactose + UDP-N-acetyl-alpha-D-glucosamine <=> UMP + UDP-N-acetyl-6-(alpha-D-galactose-1-phospho)-alpha-D-glucosamine (R00504, EC 2.7.8.18)
* UDP-alpha-D-galactose <=> UDP-alpha-D-galactofuranose (R00505, EC 5.4.99.9)
* UDP-alpha-D-galactose + Galactan <=> Galactan + UDP (R00506, EC 2.4.1.-)
* UDP-alpha-D-galactose + Sucrose <=> UDP + 6F-alpha-D-Galactosylsucrose (R00809, EC 2.4.1.167)
* UDP-alpha-D-galactose + sn-Glycerol 3-phosphate <=> UDP + 2-(alpha-D-Galactosyl)-sn-glycerol 3-phosphate (R00853, EC 2.4.1.137)
* UDP-alpha-D-galactose + sn-Glycerol 3-phosphate <=> UDP + alpha-D-Galactosyl-(1,1')-sn-glycerol 3-phosphate (R00854, EC 2.4.1.96)
* UDP-glucose + alpha-D-Galactose 1-phosphate <=> D-Glucose 1-phosphate + UDP-alpha-D-galactose (R00955, EC 2.7.7.12)
* UDP-alpha-D-galactose + myo-Inositol <=> UDP + alpha-D-Galactosyl-(1->3)-1D-myo-inositol (R01192, EC 2.4.1.123)
* UDP-alpha-D-galactose + N-Acetyl-D-glucosamine <=> UDP + N-Acetyllactosamine (R01205, EC 2.4.1.90)
* UDP-alpha-D-galactose + N-Acylsphingosine <=> UDP + Galactosylceramide (R01500, EC 2.4.1.47)
* UDP-alpha-D-galactose + di-trans,poly-cis-Undecaprenyl phosphate <=> UMP + alpha-D-Galactosyl-diphosphoundecaprenol (R01535, EC 2.7.8.6)
* UDP-alpha-D-galactose + Sphingosine <=> UDP + Psychosine (R01928, EC 2.4.1.23, 2.4.1.47)
* UDP-alpha-D-galactose + Lipopolysaccharide <=> UDP + 3-alpha-D-Galactosyl-[lipopolysaccharide glucose] (R01997, EC 2.4.1.44)
* UDP-alpha-D-galactose + 1,2-Diacyl-sn-glycerol <=> UDP + 1,2-Diacyl-3-beta-D-galactosyl-sn-glycerol (R02691, EC 2.4.1.46)
* UDP-alpha-D-galactose + beta-D-Galactosyl-(1->4)-N-acetyl-beta-D-glucosaminyl-R <=> UDP + alpha-D-Galactosyl-1,3-beta-D-galactosyl-1,4-N-acetyl-D-glucosaminyl-R (R02791, EC 2.4.1.87)
* Glucosylceramide + UDP-alpha-D-galactose <=> Lactosylceramide + UDP (R03354, EC 2.4.1.274)
* UDP-alpha-D-galactose + Procollagen 5-hydroxy-L-lysine <=> UDP + 5-(D-Galactosyloxy)-L-lysine-procollagen (R03380, EC 2.4.1.50)
* UDP-alpha-D-galactose + Lactosylceramide <=> UDP + alpha-D-Galactosyl-(1->4)-beta-D-galactosyl-(1->4)-beta-D-glucosyl-(1<->1)-ceramide (R03486, EC 2.4.1.228)
* UDP-alpha-D-galactose + Galactogen <=> UDP + (1->6)-beta-D-Galactosylgalactogen (R03679, EC 2.4.1.205)
* UDP-alpha-D-galactose + Glycosaminoglycan <=> UDP + D-Galactosylglycosaminoglycan (R03981, EC 2.4.1.74)
* Galactosylceramide + UDP-alpha-D-galactose <=> Digalactosylceramide + UDP (R04016, EC 2.4.1.-)
* UDP-alpha-D-galactose + 2-(2-Hydroxyacyl)sphingosine <=> UDP + 1-(beta-D-Galactosyl)-2-(2-hydroxyacyl)sphingosine (R04322, EC 2.4.1.47)
* UDP-alpha-D-galactose + Indole-3-acetyl-myo-inositol <=> UDP + 5-O-(Indol-3-ylacetyl-myo-inositol) D-galactoside (R04334, EC 2.4.1.156)
* UDP-alpha-D-galactose + D-Galactosyl-(1->4)-beta-D-glucosyl-R <=> UDP + D-Galactosyl-(1->3)-beta-D-galactosyl-(1->4)-beta-D-glucosyl-R (R04431, EC 2.4.1.179)
* 1,2-Diacyl-3-beta-D-galactosyl-sn-glycerol + UDP-alpha-D-galactose <=> Digalactosyl-diacylglycerol + UDP (R04469, EC 2.4.1.241)
* UDP-alpha-D-galactose + N-Acetyl-beta-D-glucosaminyl-glycopeptide <=> UDP + beta-D-Galactosyl-1,4-N-acetyl-beta-D-glucosaminylglycopeptide (R04495, EC 2.4.1.38)
* UDP-alpha-D-galactose + N-Acetyllactosamine <=> UDP + alpha-D-Galactosyl-1,3-beta-D-galactosyl-1,4-N-acetyl-D-glucosamine (R04531, EC 2.4.1.87)
* UDP-alpha-D-galactose + alpha-L-Fucosyl-1,2-beta-D-galactoside <=> UDP + alpha-D-Galactosyl-(1,3)-[alpha-L-fucosyl-(1,2)]-D-galactoside (R04548, EC 2.4.1.37)
* UDP-alpha-D-galactose + N-Acetyl-beta-D-glucosaminyl-(1->3)-beta-D-galactosyl-(1->4)-beta-D-glucosyl-(1<->1)-ceramide <=> UDP + 1,3-beta-D-Galactosyl-N-acetyl-D-glucosaminyl-1,3-beta-D-galactosyl-1,4-D-glucosylceramide (R04610, EC 2.4.1.86)
* UDP-alpha-D-galactose + N-Acetyl-D-galactosaminyl-(N-acetylneuraminyl)-D-galactosyl-D-glucosylceramide <=> UDP + D-Galactosyl-N-acetyl-D-galactosaminyl-(N-acetylneuraminyl)-D-galactosyl-D-glucosylceramide (R04631, EC 2.4.1.62)
* 1,3-beta-D-Galactosyl-N-acetyl-D-glucosaminyl-1,3-beta-D-galactosyl-1,4-D-glucosylceramide + UDP-alpha-D-galactose <=> Ceramidepentasaccharide + UDP (R04644)
* Trigalactosyl-diacylglycerol + UDP <=> Digalactosyl-diacylglycerol + UDP-alpha-D-galactose (R05080)
* Gal-alpha1->3(Fuc-alpha1->2)Gal-beta1->3GlcNAc-beta1->3LacCer + UDP <=> Fuc-alpha1->2Gal-beta1->3GlcNAc-beta1->3Gal-beta1->4Glc-beta1-1'Cer + UDP-alpha-D-galactose (R05107)
* UDP-alpha-D-galactose + GD2 <=> UDP + GD1b (R05110, EC 2.4.1.62)
* UDP-alpha-D-galactose + GA2 <=> UDP + GA1 (R05111, EC 2.4.1.62)
* Kaempferol + UDP-alpha-D-galactose <=> Kaempferol-3-O-galactoside + UDP (R06808, EC 2.4.1.234)
* UDP-alpha-D-galactose + Soyasapogenol B 3-O-D-glucuronide <=> UDP + Soyasaponin III (R09753, EC 2.4.1.272)
* UDP-alpha-D-galactose + N-Acetyl-beta-D-glucosaminyl-(1->3)-beta-D-galactosyl-(1->4)-beta-D-glucosyl-(1<->1)-ceramide <=> UDP + beta-D-Galactosyl-(1->4)-N-acetyl-beta-D-glucosaminyl-(1->3)-beta-D-galactosyl-(1->4)-beta-D-glucosyl-(1<->1)-ceramide (R09755, EC 2.4.1.275)
* UDP-alpha-D-galactose + Cyanidin <=> UDP + Cyanidin 3-O-galactoside (R10240, EC 2.4.1.294)
* UDP-alpha-D-galactose + N-Acetyl-D-glucosaminyldiphosphoundecaprenol <=> UDP + beta-D-Gal-(1->3)-alpha-D-GlcNAc-diphospho-ditrans,octacis-undecaprenol (R10432, EC 2.4.1.303)
* UDP-alpha-D-galactose + N-Acetyl-D-glucosaminyldiphosphoundecaprenol <=> UDP + beta-D-Gal-(1->4)-alpha-D-GlcNAc-diphospho-ditrans,octacis-undecaprenol (R10433, EC 2.4.1.304)
* UDP-alpha-D-galactose + alpha-D-GalNAc-(1->3)-alpha-D-GalNAc-diphospho-ditrans,octacis-undecaprenol <=> UDP + beta-D-Gal-(1->3)-alpha-D-GalNAc-(1->3)-alpha-D-GalNAc-diphospho-ditrans,octacis-undecaprenol (R10436, EC 2.4.1.122)
* UDP-alpha-D-galactose + alpha-L-Fuc-(1->2)-beta-D-Gal-(1->3)-alpha-D-GalNAc-(1->3)-alpha-D-GalNAc-diphospho-ditrans,octacis-undecaprenol <=> UDP + alpha-D-Gal-(1->3)-(alpha-L-Fuc-(1->2))-beta-D-Gal-(1->3)-alpha-D-GalNAc-(1->3)-alpha-D-GalNAc-diphospho-ditrans,octacis-undecaprenol (R10440, EC 2.4.1.309)
* 1-Alkyl-2-acylglycerol + UDP-alpha-D-galactose <=> Galactosyl-1-alkyl-2-acylglycerol + UDP (R10804, EC 2.4.1.47)
* UDP-alpha-D-galactose + 1,2-Diacyl-3-alpha-D-glucosyl-sn-glycerol <=> UDP + Galactosylglucosyldiacylglycerol (R10865, EC 2.4.1.-)
* UDP-alpha-D-galactose + N-Acetyl-D-glucosaminyldiphosphoundecaprenol <=> UDP + alpha-D-Gal-(1->3)-alpha-D-GlcNAc-diphospho-ditrans,octacis-undecaprenol (R11599, EC 2.4.1.343)
* UDP-alpha-D-galactose + N-Acetyl-beta-D-glucosaminide <=> UDP + 1,3-beta-D-Galactosyl-N-acetyl-D-glucosaminyl-R (R11714, EC 2.4.1.86)
* Quillaic acid 3-O-beta-D-glucuronide + UDP-alpha-D-galactose <=> Quillaic acid 3-O-beta-D-galactosyl-1,2-beta-D-glucuronide + UDP (R13152, EC 2.4.1.-)

[Pathways]
* Galactose metabolism (map00052)
* Amino sugar and nucleotide sugar metabolism (map00520)
* Metabolic pathways (map01100)
* Biosynthesis of nucleotide sugars (map01250)

[Modules]
* UDP-Gal biosynthesis, Gal => UDP-Gal (M00554)
* Galactose degradation, Leloir pathway, galactose => alpha-D-glucose-1P (M00632)
* UDP-Galf biosynthesis, UDP-Glc => UDP-Galf (M01004)

[Networks]
* N-Glycan biosynthesis (nt06015)

[Classification]
* Nucleotide sugars [br08020.html] > Monosaccharides vs nucleotides

[Comment]
* Same as: G10609

[Cross-references]
* CAS: 2956-16-3
* PubChem: 3354
* ChEBI: 18307 67119
* KNApSAcK: C00007390
* PDB-CCD: GDU[PDBj]
* J-GLOBAL: J247.696G
